tetrahydrogeranylgeranyl-bacteriochlorophyll a (cpd25558) in ModelSEED biochemistry

formula C55H72MgN4O6, charge 0, mass 909.502; SMILES CC[C@H]1C2=Cc3c(C)c4c5[n]3[Mg]36<-[N]7=C(C=c8c(C)c(C(C)=O)c([n]83)=CC(=[N]->62)[C@@H]1C)[C@@H](C)[C@H](CCC(=O)OC/C=C(\C)CCC[C@H](C)CCC[C@H](C)CCC=C(C)C)C7=C5C(C(=O)OC)C4=O

Synonyms: phyta-2,14-dienyl bacteriochlorophyllide a; tetrahydrogeranylgeranyl bacteriochlorophyll a

MetaCyc CPD-9090

Formed in:
- NADPH + H+ + dihydrogeranylgeranyl-bacteriochlorophyll a <=> NADP + tetrahydrogeranylgeranyl-bacteriochlorophyll a (rxn25153)
Consumed in:
- NADPH + H+ + tetrahydrogeranylgeranyl-bacteriochlorophyll a <=> NADP + Bacterio-chlorophyll a (rxn25154)